EC 1.2.7.1: pyruvate synthase (BRENDA) (part 1 of 4)
Synonyms: 2-ketobutyrate synthase, 2-oxobutyrate (methylviologen), 2-oxobutyrate synthase (benzylviologen), 2-oxobutyrate-ferredoxin oxidoreductase, alpha-ketobutyrate synthase, alpha-ketobutyrate-ferredoxin oxidoreductase, AP120, Ape2126/2128, bifunctional pyruvate decarboxylase/pyruvate ferredoxin oxidoreductase, OFOR, PFO, PFO A, PFOR, PforA, PFR, PFR1, POR, PorEDABG, pyruvate ferredoxin oxidoreductase, pyruvate-ferredoxin oxidoreductase, pyruvate:Fd oxidoreductase, pyruvate:ferredoxin oxidoreductase, pyruvate:ferredoxin oxidoreductase A, synthase, 2-oxobutyrate, Tsac_0046, TTE0445
BRENDA pathways: acetate fermentation; isoleucine metabolism; purine metabolism; threonine metabolism
KEGG pathways: Biosynthesis of secondary metabolites; Butanoate metabolism; Glycolysis / Gluconeogenesis; Methane metabolism; Microbial metabolism in diverse environments; Nitrotoluene degradation; Propanoate metabolism; Pyruvate metabolism
MetaCyc pathways: 2-oxobutanoate degradation II; Entner-Doudoroff pathway II (non-phosphorylative); L-alanine degradation V (oxidative Stickland reaction); L-glutamate degradation VII (to butanoate); L-isoleucine biosynthesis IV; gluconeogenesis II (Methanobacterium thermoautotrophicum); incomplete reductive TCA cycle; isopropanol biosynthesis (engineered); lactate fermentation to acetate, CO2 and hydrogen (Desulfovibrionales); purine nucleobases degradation II (anaerobic); pyruvate decarboxylation to acetyl CoA III; pyruvate fermentation to acetate I; pyruvate fermentation to acetate III; pyruvate fermentation to acetate VI; pyruvate fermentation to acetate VII; pyruvate fermentation to acetone; pyruvate fermentation to butanoate; pyruvate fermentation to butanol I; pyruvate fermentation to ethanol III; pyruvate fermentation to hexanol (engineered); reductive TCA cycle I; reductive TCA cycle II; reductive glycine pathway of autotrophic CO2 fixation; reductive monocarboxylic acid cycle

Protein:
- Hydrogenobacter thermophilus, Hydrogenobacter thermophilus TK-6 / IAM 12695, Pyrococcus furiosus, Giardia intestinalis, Giardia intestinalis BRIS/83/HEPU/106, Archaeoglobus fulgidus, Archaeoglobus lithotrophicus, Archaeoglobus lithotrophicus TF-2, Archaeoglobus profundus, Archaeoglobus profundus DSM 5631, Archaeoglobus fulgidus 7324, Desulfovibrio vulgaris, Chlamydomonas reinhardtii, Chlamydomonas reinhardtii CC124, Trichomonas vaginalis, Methanosarcina barkeri, Methanosarcina barkeri DSM 804, Thermotoga maritima, Acetivibrio thermocellus, Thermococcus celer, Thermoanaerobacterium saccharolyticum, Citrobacter sp., Desulfomicrobium sp., Desulfomicrobium sp. Rod-9, Desulfovibrio piger, Desulfovibrio piger Vib-7, Anaerobium acetethylicum, Clostridioides difficile, Clostridioides difficile ATCC 43255, Thermococcus kodakarensis [Yoon 1997, Blamey 1993, Townson 1996, Kunow 1995, Vornolt 1995, Labes 2001, Zhou 1997, Menon 1998, Ma 1997, Leitsch 2011, Pieulle 2011, Noth 2013, Meza-Cervantez 2011, van Lis 2013, Bock 1997, Blamey 1994, Forget 1983, Smith 2001, Shaw 2008, Takenaka 2017, Saranyah 2015, Kushkevych 2015, Adams 2001, Patil 2017, Warren 2012]
- further papers [Nisa 2020]
- T016 isolate; Trichomonas vaginalis [Song 2016]
- A0A097APA2 (isoform Pfor1, NifJ1); Thermoanaerobacter kivui [Katsyv 2021]
- A3L09_00345 (Q9HHD4) (ferredoxin); Thermococcus profundus [Imai 2001]
- APE_2126.1 (Q9YA13), APE_2128 (Q9YA11) (Q9YA13: alpha-subunit, Q9YA11: beta-subunit); Aeropyrum pernix [Nishizawa 2005]
- Moth_0064 (Q2RMD6); Moorella thermoacetica [Chen 2018]
- por (P94692); Desulfocurvibacter africanus [Witt 2019]
- porA (D3DJK0), porG (D3DJJ8) (D3DJK0 i.e. alpha-subunit PorA, D3DJJ8 i.e. gamma-subunit PorG); Hydrogenobacter thermophilus, Hydrogenobacter thermophilus TK-6 / IAM 12695 [Ikeda 2006]
- porA (O05651), porB (Q56317), porC (O05650), porD (Q56316) (O05651 i.e. subunit PorA, Q56317 i.e. subunit PorB, O05650 i.e. subunit PorC, Q56316 i.e. subunit PorD); Thermotoga maritima, Thermotoga maritima DSM 3109 [Kletzin 1996, Smith 1994]
- porA (P80521), porB (P80522), porC (P80523), porD (P80524) (P80521: subunit A, P80522: subunit B, P80523: subunit C, P80524: subunit D); Methanosarcina barkeri, Methanosarcina barkeri DSM 804 [Bock 1996a]
- porA (P80521), porB (P80522), porC (P80523), porD (P80524) (P80521: subunit PorA, P80522: subunit PorB, P80523: subunit PorC, P80524: subunit PorD); Methanosarcina barkeri, Methanosarcina barkeri DSM 804 [Bock 1996b]
- porA (Q51804), porB (Q51805), porD (Q51803), porG (Q51799) (Q51804 i.e. subunit PorA, Q51805 i.e. subunit PorB, Q51803 i.e. subunit PorD, Q51799 i.e. subunit PorG); Pyrococcus furiosus [Kletzin 1996, Smith 1994]
- PorA (Q8RCI3) (subunit PorA); Caldanaerobacter subterraneus subsp. tengcongensis, Caldanaerobacter subterraneus subsp. tengcongensis DSM 15242 [Wang 2012]
- porA (W8CQR1), porB (W8CQB2), vorG (W8CQB1), porD (W8CR61) (W8CQR1: subunit alpha, W8CQB2: subunit beta, W8CQB1: subunit gamma, W8CR61: subunit delta); Thermococcus guaymasensis, Thermococcus guaymasensis DSM 11113 [Eram 2014]
- porB (Q56317), porD (Q56316), porA (O05651) (Q56317, i.e. subunit PorB, O05650, i.e. subunit PorC, Q56316 i.e. subunit PorD, O05651 i.e. subunit PorA, bifunctional pyruvate decarboxylase and pyruvate ferredoxin oxidoreductase); Thermotoga maritima, Thermotoga maritima DSM 3109 [Eram 2015]
- porC (Q9P9E5), porD (Q9P9E4), porB (Q9P9E6), porA (Q9P9E7), porE (Q9P9E3) (Q9P9E5: subunit alpha, Q9P9E4: subunit beta, Q9P9E6: subunit gamma, Q9P9E7: subunit delta, Q9P9E3: subunit PorE); Methanococcus maripaludis, Methanococcus maripaludis DSM Z 2067 [Lin 2003]
- Q24982; Giardia intestinalis, Giardia intestinalis WB / CC 30957 [Emelyanov 2011]
- TK1982 (Q5JIJ8), TK1983 (Q5JIJ7), TK1984 (Q5JIJ6) (Q5JIJ8 i.e. delta subunit, Q5JIJ7 i.e. alpha subunit, Q5JIJ6 i.e. beta subunit); Thermococcus kodakarensis [Nohara 2014]
- Tsac_0046 (I3VRD9); Thermoanaerobacterium saccharolyticum, Thermoanaerobacterium saccharolyticum JW/SL-YS485 [Zhou 2015]
- V9NGI4, V9NFX1, V9NGQ2, V9NHA1 (V9NGI4, i.e. subunit PorB, V9NFX1, i.e. subunit PorD, V9NGQ2 i.e. subunit PorG, V9NHA1 i.e. subunit PorA, bifunctional pyruvate decarboxylase and pyruvate ferredoxin oxidoreductase); Pseudothermotoga hypogea [Eram 2015]

Natural substrates and products:
- the enzyme cannot use 2-oxoglutarate as substrate; Chlamydomonas reinhardtii, Chlamydomonas reinhardtii CC124 [Noth 2013]
- the enzyme is able to transfer electrons from pyruvate to the [Fe-Fe]-hydrogenase HYDA1, using the ferredoxins PETF and FDX2 as electron carriers; Chlamydomonas reinhardtii, Chlamydomonas reinhardtii CC124 [Noth 2013]
- pyruvate + CoA + 2 oxidized ferredoxin -> acetyl-CoA + CO2 + 2 reduced ferredoxin + 2 H+; Pyrococcus furiosus, Giardia intestinalis, Giardia intestinalis BRIS/83/HEPU/106, Thermococcus guaymasensis, Thermococcus guaymasensis DSM 11113 [Blamey 1993, Townson 1996, Eram 2014]
- pyruvate + CoA + 2 oxidized ferredoxin -> acetyl-CoA + CO2 + 2 reduced ferredoxin + 2 H+ (Archaeoglobus fulgidus strain 7324 converts starch to acetate via a modified Embden-Meyerhof pathway and acetyl-CoA synthetase (ADP-forming)); Archaeoglobus fulgidus [Labes 2001]
- pyruvate + CoA + 2 oxidized ferredoxin -> acetyl-CoA + CO2 + 2 reduced ferredoxin + 2 H+ (ferredoxin is an electron donor for the enzyme reaction in vivo); Hydrogenobacter thermophilus, Hydrogenobacter thermophilus TK-6 / IAM 12695 [Yoon 1997]
- pyruvate + CoA + 2 oxidized ferredoxin -> acetyl-CoA + CO2 + 2 reduced ferredoxin + 2 H+ (first enzyme of pyruvate catabolism); Methanosarcina barkeri, Methanosarcina barkeri DSM 804 [Bock 1996a]
- pyruvate + CoA + 2 oxidized ferredoxin -> acetyl-CoA + CO2 + 2 reduced ferredoxin + 2 H+ (the enzyme catalyzes the final oxidative step in carbohydrate fermentation in which pyruvate is oxidized to acetyl-CoA and CO2, coupled to the reduction of ferredoxin); Pyrococcus furiosus [Menon 1998]
- pyruvate + CoA + 2 oxidized ferredoxin -> acetyl-CoA + CO2 + 2 reduced ferredoxin + 2 H+ (the enzyme is involved in catabolism of pyruvate); Methanosarcina barkeri, Methanosarcina barkeri DSM 804 [Bock 1996b]
- pyruvate + CoA + oxidized ferredoxin -> acetyl-CoA + CO2 + reduced ferredoxin + H+; Giardia intestinalis, Desulfovibrio vulgaris, Chlamydomonas reinhardtii, Chlamydomonas reinhardtii CC124, Giardia intestinalis WB / CC 30957, Acetivibrio thermocellus, Trichomonas vaginalis, Desulfovibrio piger, Desulfomicrobium sp., Desulfomicrobium sp. Rod-9, Desulfovibrio piger Vib-7, Clostridioides difficile, Clostridioides difficile ATCC 43255 [Leitsch 2011, Pieulle 2011, Noth 2013, Emelyanov 2011, Saranyah 2015, Song 2016, Kushkevych 2015, Warren 2012]
- pyruvate + CoA + oxidized ferredoxin 1 -> acetyl-CoA + CO2 + reduced ferredoxin 1 + H+; Chlamydomonas reinhardtii, Chlamydomonas reinhardtii CC124 [van Lis 2013]
- pyruvate + CoA + oxidized ferredoxin 2 -> acetyl-CoA + CO2 + reduced ferredoxin 2 + H+; Chlamydomonas reinhardtii, Chlamydomonas reinhardtii CC124 [van Lis 2013]

Substrates and products:
- CoA is absolutely required. No substrates: 2-oxoglutarate, phenyl pyruvate, or indolyl pyruvate; Thermotoga maritima [Blamey 1994]
- Incubation of the oxidized enzyme with CoA results in the partial reduction of a iron-sulfur center, which is not seen in the dithionite-reduced enzyme. Incubation of the oxidized enzyme with CoA results in the partial reduction of the copper site in POR. The addition of both pyruvate and CoA to the POR in its oxidized state results in the reduction of the same iron-sulfur center that is reduced by sodium dithionite; Thermotoga maritima, Thermotoga maritima DSM 3109 [Smith 1994]
- activity with 2-oxoglutarate is 6% compared to the activity with pyruvate. No activity with 3-methyl-2-oxovalerate, 4-methyl-2-oxovalerate, 2-oxoisocaproic acid or 2-oxooctanoic acid, enzyme Ape2126/2128,; Aeropyrum pernix [Nishizawa 2005]
- enzyme is able to use low-potential ferredoxins of the green sulfur bacterium Chlorobium tepidum and of Sulfolobus acidocaldarius whereas CO2 fixation is not supported by the native ferredoxin of Desulfocurvibacter africanus. Methyl viologen as an artificial electron carrier also allows CO2 fixation; Desulfocurvibacter africanus [Witt 2019]
- neither NAD+ nor NADP+ can be reduced by the enzyme; Chlamydomonas reinhardtii, Chlamydomonas reinhardtii CC124 [van Lis 2013]
- no activity with 2-oxoglutarate, oxomalonate, 2-oxoisocaproate, phosphoenolpyruvate, indole-3-pyruvate, or phenylpyruvate; Hydrogenobacter thermophilus, Hydrogenobacter thermophilus TK-6 / IAM 12695, Giardia intestinalis, Giardia intestinalis BRIS/83/HEPU/106 [Yoon 1997, Townson 1996]
- no activity with 2-oxoglutarate, phenyl pyruvate or indole pyruvate; Pyrococcus furiosus [Blamey 1993]
- no oxidation of 2-oxoglutarate, indolepyruvate, phenylpyruvate, glyoxylate, 3-hydroxypyruvate and oxaloacetate; Methanosarcina barkeri, Methanosarcina barkeri DSM 804 [Bock 1996b]
- the addition of pyruvate to oxidized POR produces an isotropic signal centered at g = 2.01, assigned to a (hydroxyethy1)thiamine pyrophosphate radical intermediate. Incubation of the oxidized enzyme with CoA results in the partial reduction of the copper site in POR. The addition of both pyruvate and CoA to the POR in its oxidized state results in the reduction of the same iron-sulfur center that is reduced by sodium dithionite; Pyrococcus furiosus [Smith 1994]
- the enzyme does not catalyze the oxidation of 2-oxoglutarate, indolepyruvate, phenylpyruvate, glyoxylate, 3-hydroxypyruvate and oxaloacetate; Methanosarcina barkeri, Methanosarcina barkeri DSM 804 [Bock 1996a]
- the enzyme is incapable of using NAD+ and NADP+ as electron acceptors; Citrobacter sp. [Takenaka 2017]
- 2-oxo-4-methyl-thio-butyrate + CoA + 2 methyl viologen -> ? (enzyme Ape2126/2128, 37% of the activity compared to pyruvate); Aeropyrum pernix [Nishizawa 2005]
- 2-oxoadipate + CoA + 2 methyl viologen -> ? (enzyme Ape2126/2128, 37% of the activity compared to pyruvate); Aeropyrum pernix [Nishizawa 2005]
- 2-oxobutyrate + CoA + 2 oxidized benzyl viologen -> propanoyl-CoA + CO2 + 2 reduced benzyl viologen; Methanosarcina barkeri, Methanosarcina barkeri DSM 804 [Bock 1996b]
- 2-oxobutyrate + CoA + 2 oxidized benzyl viologen -> propanoyl-CoA + CO2 + 2 reduced benzyl viologen (coenzyme F420 is not reduced by the purified enzyme); Methanosarcina barkeri, Methanosarcina barkeri DSM 804 [Bock 1996a]
- 2-oxobutyrate + CoA + 2 oxidized methyl viologen -> propanoyl-CoA + CO2 + 2 reduced methyl viologen (enzyme Ape2126/2128, 98% of the activity compared to pyruvate); Aeropyrum pernix [Nishizawa 2005]
- 2-oxobutyrate + CoA + oxidized methyl viologen -> propanoyl-CoA + CO2 + reduced methyl viologen (the enzyme has a broad substrate specificity. In the presence of CoA, it oxidizes pyruvate, oxaloacetate, 2-oxobutyrate, and indol-3-pyruvate with specific activities of 7.4, 6.5, 3.6, and 0.3 U/mg, respectively. The enzyme reduces clostridial rubredoxin, clostridial and spinach ferredoxin, cytochrome c, FMN, and FAD. No activity is detected with NAD+, NADP+, and vitamin K1. The catalytic efficiencies or kcat/Km values for FAD and FMN are calculated to be 2400032000/min * M, which are about two orders of magnitude lower than observed for the likely physiological electron carriers of other pyruvate oxidoreductases. Therefore, it is unlikely that flavins are the physiological electron carrier of the methanococcal pyruvate oxidoreductase); Methanococcus maripaludis, Methanococcus maripaludis DSM Z 2067 [Lin 2003]
- 2-oxobutyrate + CoA + oxidized methyl viologen -> propanoyl-CoA + CO2 + reduced methyl viologen (the enzyme reacts with 2-oxobutyrate and oxaloacetate at 38% activity relative to the activity against pyruvate); Hydrogenobacter thermophilus, Hydrogenobacter thermophilus TK-6 / IAM 12695 [Yoon 1997]
- 2-oxobutyrate + CoA + oxidized methyl viologen -> propanoyl-CoA + CO2 + reduced methyl viologen (the enzyme reacts with oxaloacetate at 4.8 activity relative to the activity against pyruvate); Giardia intestinalis, Giardia intestinalis BRIS/83/HEPU/106 [Townson 1996]
- acetyl-CoA + CO2 + 2 reduced ferredoxin + 2 H+ <=> pyruvate + CoA + 2 oxidized ferredoxin; Desulfocurvibacter africanus [Witt 2019]
- acetyl-CoA + CO2 + 2 reduced methyl viologen + 2 H+ <=> pyruvate + CoA + 2 oxidized methyl viologen; Desulfocurvibacter africanus [Witt 2019]
- glyoxylate + CoA + 2 oxidized methyl viologen -> ? (enzyme Ape2126/2128, 89% of the activity compared to pyruvate); Aeropyrum pernix [Nishizawa 2005]
- hydroxypyruvate + CoA + 2 methyl viologen -> ? (enzyme Ape2126/2128, 38% of the activity compared to pyruvate); Aeropyrum pernix [Nishizawa 2005]
- indol-3 pyruvate + CoA + 2 oxidized methyl viologen -> ? (the enzyme has a broad substrate specificity. In the presence of CoA, it oxidizes pyruvate, oxaloacetate, 2-oxobutyrate, and indol-3-pyruvate with specific activities of 7.4, 6.5, 3.6, and 0.3 U/mg, respectively. The enzyme reduces clostridial rubredoxin, clostridial and spinach ferredoxin, cytochrome c, FMN, and FAD. No activity is detected with NAD+, NADP+, and vitamin K1. The catalytic efficiencies or kcat/Km values for FAD and FMN are calculated to be 2400032000/min * M, which are about two orders of magnitude lower than observed for the likely physiological electron carriers of other pyruvate oxidoreductases. Therefore, it is unlikely that flavins are the physiological electron carrier of the methanococcal pyruvate oxidoreductase); Methanococcus maripaludis, Methanococcus maripaludis DSM Z 2067 [Lin 2003]
- oxaloacetate + CoA + oxidized methyl viologen -> ? (the enzyme has a broad substrate specificity. In the presence of CoA, it oxidizes pyruvate, oxaloacetate, 2-oxobutyrate, and indol-3-pyruvate with specific activities of 7.4, 6.5, 3.6, and 0.3 U/mg, respectively. The enzyme reduces clostridial rubredoxin, clostridial and spinach ferredoxin, cytochrome c, FMN, and FAD. No activity is detected with NAD+, NADP+, and vitamin K1. The catalytic efficiencies or kcat/Km values for FAD and FMN are calculated to be 2400032000/min * M, which are about two orders of magnitude lower than observed for the likely physiological electron carriers of other pyruvate oxidoreductases. Therefore, it is unlikely that flavins are the physiological electron carrier of the methanococcal pyruvate oxidoreductase); Methanococcus maripaludis, Methanococcus maripaludis DSM Z 2067 [Lin 2003]
- oxaloacetate + CoA + oxidized methyl viologen -> ? (the enzyme reacts with 2-oxobutyrate and oxaloacetate at 38% activity relative to the activity against pyruvate); Hydrogenobacter thermophilus, Hydrogenobacter thermophilus TK-6 / IAM 12695 [Yoon 1997]
- oxaloacetate + CoA + oxidized methyl viologen -> ? (the enzyme reacts with oxaloacetate at 40% activity relative to the activity against pyruvate); Giardia intestinalis [Townson 1996]
- oxaloacetate + CoA + oxidized methyl viologen -> ? + reduced methyl viologen + H+; Chlamydomonas reinhardtii, Chlamydomonas reinhardtii CC124 [Noth 2013]
- pyruvate + CoA + 2 oxidized benzyl viologen -> acetyl-CoA + CO2 + 2 reduced benzyl viologen (coenzyme F420 is not reduced by the purified enzyme); Methanosarcina barkeri, Methanosarcina barkeri DSM 804 [Bock 1996a]
- pyruvate + CoA + 2 oxidized ferredoxin -> acetyl-CoA + CO2 + 2 reduced ferredoxin + 2 H+; Archaeoglobus fulgidus, Thermoanaerobacter kivui [Kunow 1995, Katsyv 2021]
- pyruvate + CoA + 2 oxidized ferredoxin -> acetyl-CoA + CO2 + 2 reduced ferredoxin + 2 H+ (activity of the enzyme is confirmed by proteome analysis and enzyme assays with cell extract glycerol-grown cells); Anaerobium acetethylicum [Patil 2017]
- pyruvate + CoA + 2 oxidized ferredoxin -> acetyl-CoA + CO2 + 2 reduced ferredoxin + 2 H+ (ferredoxin from Clostridium pasteurianum); Methanosarcina barkeri, Methanosarcina barkeri DSM 804 [Bock 1996a]
- pyruvate + CoA + 2 oxidized ferredoxin -> acetyl-CoA + CO2 + 2 reduced ferredoxin + 2 H+ (no activity with NAD+ or NADP+ as electron aceptor); Giardia intestinalis, Giardia intestinalis BRIS/83/HEPU/106 [Townson 1996]
- pyruvate + CoA + 2 oxidized ferredoxin -> acetyl-CoA + CO2 + 2 reduced ferredoxin + 2 H+ (pyruvate ferredoxin oxidoreductase functions as a CoA-dependent pyruvate decarboxylase. Ferredoxin is not necessary for the pyruvate decarboxylase activity of POR. At 80°C (pH 8.0), the apparent Vm value for pyruvate decarboxylation is about 40% of the apparent Vm value for pyruvate oxidation rate (using Pyrococcus furiosus ferredoxin as the electron acceptor)); Pyrococcus furiosus [Ma 1997]
- pyruvate + CoA + 2 oxidized ferredoxin -> acetyl-CoA + CO2 + 2 reduced ferredoxin + 2 H+ (the ability of the 4Fe-ferredoxin to accept electrons is not absolutely dependent upon Asp14 (of ferredoxin), as this residue can be effectively replaced by Cys. However, the efficiency of electron transfer is compromised if Asp14 is replaced by Ser, or if the 4Fe-cluster is converted to the 3Fe-form, but Asp14 does not appear to offer any kinetic advantage over the expected Cys); Pyrococcus furiosus [Zhou 1997]
- pyruvate + CoA + 2 oxidized ferredoxin -> acetyl-CoA + CO2 + 2 reduced ferredoxin + 2 H+ (the deazaflavin, coenzyme F420, which has been proposed to be the physiological electron acceptor of pyruvate oxidoreductase in methanogens, is not reduced by the purified enzyme. In addition to ferredoxin and viologen dyes, flavin nucleotides serve as electron acceptors); Methanosarcina barkeri, Methanosarcina barkeri DSM 804 [Bock 1996b]
- pyruvate + CoA + 2 oxidized ferredoxin -> acetyl-CoA + CO2 + 2 reduced ferredoxin + 2 H+ (the enzyme has a broad substrate specificity. In the presence of CoA, it oxidizes pyruvate, oxaloacetate, 2-oxobutyrate, and indol-3-pyruvate with specific activities of 7.4, 6.5, 3.6, and 0.3 U/mg, respectively. The enzyme reduces clostridial rubredoxin, clostridial and spinach ferredoxin, cytochrome c, FMN, and FAD. No activity is detected with NAD+, NADP+, and vitamin K1. The catalytic efficiencies or kcat/Km values for FAD and FMN are calculated to be 2400032000/min * M, which are about two orders of magnitude lower than observed for the likely physiological electron carriers of other pyruvate oxidoreductases. Therefore, it is unlikely that flavins are the physiological electron carrier of the methanococcal pyruvate oxidoreductase); Methanococcus maripaludis, Methanococcus maripaludis DSM Z 2067 [Lin 2003]
- pyruvate + CoA + 2 oxidized methyl viologen -> acetyl-CoA + CO2 + 2 reduced methyl viologen + 2 H+; Thermotoga maritima, Pseudothermotoga hypogea, Thermotoga maritima DSM 3109, Thermococcus kodakarensis [Eram 2015, Nisa 2020]
- pyruvate + CoA + 2 oxidized methyl viologen -> acetyl-CoA + CO2 + 2 reduced methyl viologen + 2 H+ (enzyme Ape2126/2128); Aeropyrum pernix [Nishizawa 2005]
- pyruvate + CoA + 2 oxidized methyl viologen -> acetyl-CoA + CO2 + 2 reduced methyl viologen + 2 H+ (the enzyme has a broad substrate specificity. In the presence of CoA, it oxidizes pyruvate, oxaloacetate, 2-oxobutyrate, and indol-3-pyruvate with specific activities of 7.4, 6.5, 3.6, and 0.3 U/mg, respectively. The enzyme reduces clostridial rubredoxin, clostridial and spinach ferredoxin, cytochrome c, FMN, and FAD. No activity is detected with NAD+, NADP+, and vitamin K1. The catalytic efficiencies or kcat/Km values for FAD and FMN are calculated to be 2400032000/min * M, which are about two orders of magnitude lower than observed for the likely physiological electron carriers of other pyruvate oxidoreductases. Therefore, it is unlikely that flavins are the physiological electron carrier of the methanococcal pyruvate oxidoreductase); Methanococcus maripaludis, Methanococcus maripaludis DSM Z 2067 [Lin 2003]
- pyruvate + CoA + benzyl viologen -> acetyl-CoA + CO2 + reduced benzyl viologen; Archaeoglobus fulgidus [Labes 2001]
- pyruvate + CoA + FMN -> acetyl-CoA + CO2 + FMNH + H+ (5-6times lower activity with FMN as compared to benzyl viologen); Chlamydomonas reinhardtii, Chlamydomonas reinhardtii CC124 [van Lis 2013]
- pyruvate + CoA + oxidized benzyl viologen -> acetyl-CoA + CO2 + reduced benzyl viologen + H+; Clostridioides difficile, Clostridioides difficile ATCC 43255 [Warren 2012]
- pyruvate + CoA + oxidized benzyl viologen -> acetyl-CoA + CO2 + reduced benzyl viologen + H+ (best activity with benzyl viologen); Chlamydomonas reinhardtii, Chlamydomonas reinhardtii CC124 [van Lis 2013]
- pyruvate + CoA + oxidized methyl viologen -> acetyl-CoA + CO2 + reduced methyl viologen; Pyrococcus furiosus, Giardia intestinalis, Giardia intestinalis BRIS/83/HEPU/106, Thermotoga maritima [Blamey 1993, Townson 1996, Blamey 1994]
- pyruvate + CoA + oxidized methyl viologen -> acetyl-CoA + CO2 + reduced methyl viologen (specific activity with methyl viologen is 10fold higher compared to the specific activity with Hydrogenobacter thermophilus ferredoxin); Hydrogenobacter thermophilus, Hydrogenobacter thermophilus TK-6 / IAM 12695 [Yoon 1997]
- pyruvate + CoA + oxidized methyl viologen -> acetyl-CoA + CO2 + reduced methyl viologen (the enzyme does not catalyze the oxidation of 2-oxoglutarate, indolepyruvate, phenylpyruvate, glyoxylate, and hydroxypyruvate); Archaeoglobus fulgidus [Kunow 1995]
- pyruvate + CoA + oxidized methyl viologen -> acetyl-CoA + CO2 + reduced methyl viologen + H+; Chlamydomonas reinhardtii, Chlamydomonas reinhardtii CC124, Citrobacter sp., Desulfovibrio piger, Desulfomicrobium sp., Desulfomicrobium sp. Rod-9, Desulfovibrio piger Vib-7 [Noth 2013, Takenaka 2017, Kushkevych 2015]
- pyruvate + CoA + oxidized methyl viologen -> acetyl-CoA + CO2 + reduced methyl viologen + H+ (3-4times lower activity with methyl viologen as compared to benzyl viologen); Chlamydomonas reinhardtii [van Lis 2013]
- pyruvate + CoA + oxidized methylene blue -> acetyl-CoA + CO2 + reduced methylene blue + H+; Thermoanaerobacter kivui [Katsyv 2021]
- pyruvate + CoA + oxidized methylene blue -> acetyl-CoA + CO2 + reduced methylene blue + H+ (2.5-3times lower activity with methylene blue as compared to benzyl viologen); Chlamydomonas reinhardtii [van Lis 2013]
- pyruvate + CoA + oxidized nitro blue tetrazolium -> acetyl-CoA + CO2 + reduced nitro blue tetrazolium + H+; Trichomonas vaginalis [Meza-Cervantez 2011]
- pyruvate + H2O + oxidized methyl viologen -> acetyl-CoA + reduced methyl viologen + H+; Pyrococcus furiosus [Adams 2001]

References:
[Yoon 1997] Yoon, K.S.; Ishii, M.; Kodama, T.; Igarashi, Y. Purification and characterization of pyruvate:ferredoxin oxidoreductase from Hydrogenobacter thermophilus TK-6 (1997), Arch. Microbiol., 167, 275-279.
[Blamey 1993] Blamey, J.M.; Adams, M.W.W. Purification and characterization of pyruvate ferredoxin oxidoreductase from the hyperthermophilic archaeon Pyrococcus furiosus (1993), Biochim. Biophys. Acta, 1161, 19-27.
[Kletzin 1996] Kletzin, A.; Adams, M.W.W. Molecular and phylogenetic chararcterization of pyruvate and 2-ketoisovalerate ferredoxin oxidoreductases from Pyrococcus furiosus and pyruvate ferredoxin oxidoreductase from Thermotoga maritima (1996), J. Bacteriol., 178, 248-257.
[Townson 1996] Townson, S.M.; Upcroft, J.A.; Upcroft, P. Characterization and purification of pyruvate:ferredoxin oxidoreductase from Giardia duodenalis (1996), Mol. Biochem. Parasitol., 79, 183-193.
[Bock 1996a] Bock, A.K.; Kunow, J.; Glasemacher, J.; Schönheit, P. Catalytic properties, molecular composition and sequence alignment of pyruvate:ferredoxin oxidoreductase from the methanogenic archaeon Methanosarcina barkeri (strain Fusaro) (1996), Eur. J. Biochem., 237, 35-44.
[Kunow 1995] Kunow, J.; Linder, D.; Thauer, R.K. Pyruvate:ferredoxin oxidoreductase from the sulfate-reducing Archaeoglobus fulgidus: molecular composition, catalytic properties, and sequence alignments (1995), Arch. Microbiol., 163, 21-28.
[Lin 2003] Lin, W.C.; Yang, Y.L.; Whitman, W.B. The anabolic pyruvate oxidoreductase from Methanococcus maripaludis (2003), Arch. Microbiol., 179, 444-456.
[Ikeda 2006] Ikeda, T.; Ochiai, T.; Morita, S.; Nishiyama, A.; Yamada, E.; Arai, H.; Ishii, M.; Igarashi, Y. Anabolic five subunit-type pyruvate:ferredoxin oxidoreductase from Hydrogenobacter thermophilus TK-6 (2006), Biochem. Biophys. Res. Commun., 340, 76-82.
[Nishizawa 2005] Nishizawa, Y.; Yabuki, T.; Fukuda, E.; Wakagi, T. Gene expression and characterization of two 2-oxoacid:ferredoxin oxidoreductases from Aeropyrum pernix K1 (2005), FEBS Lett., 579, 2319-2322.
[Vornolt 1995] Vornolt, J.; Kunow, J.; Stetter, K.; Thauer, R. Enzymes and coenzymes of the carbon monoxide dehydrogenase pathway for autotrophic CO2 fixation in Archaeoglobus lithotrophicus and the lack of carbon monoxide dehydrogenase in the heterotrophic A. profundus (1995), Arch. Microbiol., 163, 112-118.
[Labes 2001] Labes, A.; Schoenheit, P. Sugar utilization in the hyperthermophilic, sulfate-reducing archaeon Archaeoglobus fulgidus strain 7324: starch degradation to acetate and CO2 via a modified Embden-Meyerhof pathway and acetyl-CoA synthetase (ADP-forming) (2001), Arch. Microbiol., 176, 329-338.
[Zhou 1997] Zhou, Z.H.; Adams, M.W. Site-directed mutations of the 4Fe-ferredoxin from the hyperthermophilic archaeon Pyrococcus furiosus: role of the cluster-coordinating aspartate in physiological electron transfer reactions (1997), Biochemistry, 36, 10892-10900.
[Menon 1998] Menon, A.L.; Hendrix, H.; Hutchins, A.; Verhagen, M.F.; Adams, M.W. The delta-subunit of pyruvate ferredoxin oxidoreductase from Pyrococcus furiosus is a redox-active, iron-sulfur protein: evidence for an ancestral relationship with 8Fe-type ferredoxins (1998), Biochemistry, 37, 12838-12846.
[Ma 1997] Ma, K.; Hutchins, A.; Sung, S.J.; Adams, M.W. Pyruvate ferredoxin oxidoreductase from the hyperthermophilic archaeon, Pyrococcus furiosus, functions as a CoA-dependent pyruvate decarboxylase (1997), Proc. Natl. Acad. Sci. USA, 94, 9608-9613.
[Leitsch 2011] Leitsch, D.; Burgess, A.G.; Dunn, L.A.; Krauer, K.G.; Tan, K.; Duchene, M.; Upcroft, P.; Eckmann, L.; Upcroft, J.A. Pyruvate:ferredoxin oxidoreductase and thioredoxin reductase are involved in 5-nitroimidazole activation while flavin metabolism is linked to 5-nitroimidazole resistance in Giardia lamblia (2011), J. Antimicrob. Chemother., 66, 1756-1765.
[Pieulle 2011] Pieulle, L.; Stocker, P.; Vinay, M.; Nouailler, M.; Vita, N.; Brasseur, G.; Garcin, E.; Sebban-Kreuzer, C.; Dolla, A. Study of the thiol/disulfide redox systems of the anaerobe Desulfovibrio vulgaris points out pyruvate:ferredoxin oxidoreductase as a new target for thioredoxin 1 (2011), J. Biol. Chem., 286, 7812-7821.
[Noth 2013] Noth, J.; Krawietz, D.; Hemschemeier, A.; Happe, T. Pyruvate:ferredoxin oxidoreductase is coupled to light-independent hydrogen production in Chlamydomonas reinhardtii (2013), J. Biol. Chem., 288, 4368-4377.
[Emelyanov 2011] Emelyanov, V.V.; Goldberg, A.V. Fermentation enzymes of Giardia intestinalis, pyruvate:ferredoxin oxidoreductase and hydrogenase, do not localize to its mitosomes (2011), Microbiology, 157, 1602-1611.
[Meza-Cervantez 2011] Meza-Cervantez, P.; Gonzalez-Robles, A.; Cardenas-Guerra, R.E.; Ortega-Lopez, J.; Saavedra, E.; Pineda, E.; Arroyo, R. Pyruvate:ferredoxin oxidoreductase (PFO) is a surface-associated cell-binding protein in Trichomonas vaginalis and is involved in trichomonal adherence to host cells (2011), Microbiology, 157, 3469-3482.
[van Lis 2013] van Lis, R.; Baffert, C.; Coute, Y.; Nitschke, W.; Atteia, A. Chlamydomonas reinhardtii chloroplasts contain a homodimeric pyruvate:ferredoxin oxidoreductase that functions with FDX1 (2013), Plant Physiol., 161, 57-71.
[Eram 2014] Eram, M.S.; Oduaran, E.; Ma, K.. The bifunctional pyruvate decarboxylase/pyruvate ferredoxin oxidoreductase from Thermococcus guaymasensis (2014), Archaea, 2014, 349379.
[Bock 1997] Bock, A.K.; Schönheit, P.; Teixeira, M. The iron-sulfur centers of the pyruvate:ferredoxin oxidoreductase from Methanosarcina barkeri (Fusaro) (1997), FEBS Lett., 414, 209-212.
[Wang 2012] Wang, Q.; Wang, Q.; Tong, W.; Bai, X.; Chen, Z.; Zhao, J.; Zhang, J.; Liu, S. Regulation of enzyme activity of alcohol dehydrogenase through its interactions with pyruvate-ferredoxin oxidoreductase in Thermoanaerobacter tengcongensis (2012), Biochem. Biophys. Res. Commun., 417, 1018-1023.
[Blamey 1994] Blamey, J.M.; Adams, M.W. Characterization of an ancestral type of pyruvate ferredoxin oxidoreductase from the hyperthermophilic bacterium, Thermotoga maritima (1994), Biochemistry, 33, 1000-1007.
[Smith 1994] Smith, E.T.; Blamey, J.M.; Adams, M.W. Pyruvate ferredoxin oxidoreductases of the hyperthermophilic archaeon, Pyrococcus furiosus, and the hyperthermophilic bacterium, Thermotoga maritima, have different catalytic mechanisms (1994), Biochemistry, 33, 1008-1016.
[Forget 1983] Forget, P. Purification and characterization of a heat stable ferredoxin isolated from Clostridium thermocellum (1983), Biochimie, 64, 1009-1014.
[Zhou 2015] Zhou, J.; Olson, D.; Lanahan, A.; Tian, L.; Murphy, S.; Lo, J.; Lynd, L. Physiological roles of pyruvate ferredoxin oxidoreductase and pyruvate formate-lyase in Thermoanaerobacterium saccharolyticum JW/SL-YS485 (2015), Biotechnol. Biofuels, 8, 138.
[Nohara 2014] Nohara, K.; Orita, I.; Nakamura, S.; Imanaka, T.; Fukui, T. Genetic examination and mass balance analysis of pyruvate/amino acid oxidation pathways in the hyperthermophilic archaeon Thermococcus kodakarensis (2014), J. Bacteriol., 196, 3831-3839.
[Imai 2001] Imai, T.; Taguchi, K.; Ogawara, Y.; Ohmori, D.; Yamakura, F.; Ikezawa, H.; Urushiyama, A. Characterization and cloning of an extremely thermostable, Pyrococcus furiosus-type 4Fe ferredoxin from Thermococcus profundus (2001), J. Biochem., 130, 649-655.
[Eram 2015] Eram, M.S.; Wong, A.; Oduaran, E.; Ma, K. Molecular and biochemical characterization of bifunctional pyruvate decarboxylases and pyruvate ferredoxin oxidoreductases from Thermotoga maritima and Thermotoga hypogea (2015), J. Biochem., 158, 459-466.
[Smith 2001] Smith, E.T.; Odom, L.D.; Awramko, J.A.; Chiong, M.; Blamey, J. Direct electrochemical characterization of hyperthermophilic Thermococcus celer metalloenzymes involved in hydrogen production from pyruvate (2001), J. Biol. Inorg. Chem., 6, 227-231.
[Shaw 2008] Shaw, A.J.; Podkaminer, K.K.; Desai, S.G.; Bardsley, J.S.; Rogers, S.R.; Thorne, P.G.; Hogsett, D.A.; Lynd, L.R. Metabolic engineering of a thermophilic bacterium to produce ethanol at high yield (2008), Proc. Natl. Acad. Sci. USA, 105, 13769-13774.
[Takenaka 2017] Takenaka, M.; Yoon, K.S.; Matsumoto, T.; Ogo, S. Acetyl-CoA production by encapsulated pyruvate ferredoxin oxidoreductase in alginate hydrogels (2017), Biores. Technol., 227, 279-285.
[Saranyah 2015] Saranyah, K.; Kalva, S.; Mukund, N.; Singh, S.K.; Saleena, L.M. Homology modeling and in silico site directed mutagenesis of pyruvate ferredoxin oxidoreductase from Clostridium thermocellum (2015), Comb. Chem. High Throughput Screen., 18, 975-989.
[Song 2016] Song, H.O. Influence of 120 kDa pyruvate:ferredoxin oxidoreductase on pathogenicity of Trichomonas vaginalis (2016), Korean J. Parasitol., 54, 71-74.
[Kushkevych 2015] Kushkevych, I.V. Kinetic properties of pyruvate ferredoxin oxidoreductase of intestinal sulfate-reducing bacteria Desulfovibrio piger Vib-7 and Desulfomicrobium sp. Rod-9 (2015), Pol. J. Microbiol., 64, 107-114.
[Bock 1996b] Bock, A.; Kunow, J.; Glasemacher, J.; Schönheit, P. Catalytic properties, molecular composition and sequence alignments of pyruvate ferredoxin oxidoreductase from the methanogenic archaeon Methanosarcina barkeri (strain Fusaro) (1996), Eur. J. Biochem., 237, 35-44 .
[Adams 2001] Adams, M.; Holden, J.; Menon, A.; Schut, G.; Grunden, A.; Hou, C.; Hutchins, A.; Jenney F.E., J.; Kim, C.; Ma, K.; Pan, G.; Roy, R.; Sapra, R.; Story, S.; Verhagen, M. Key role for sulfur in peptide metabolism and in regulation of three hydrogenases in the hyperthermophilic archaeon Pyrococcus furiosus (2001), J. Bacteriol., 183, 716-724 .
[Patil 2017] Patil, Y.; Junghare, M.; Müller, N. Fermentation of glycerol by Anaerobium acetethylicum and its potential use in biofuel production (2017), Microb. Biotechnol., 10, 203-217 .
[Warren 2012] Warren, C.A.; van Opstal, E.; Ballard, T.E.; Kennedy, A.; Wang, X.; Riggins, M.; Olekhnovich, I.; Warthan, M.; Kolling, G.L.; Guerrant, R.L.; Macdonald, T.L.; Hoffman, P.S. Amixicile, a novel inhibitor of pyruvate ferredoxin oxidoreductase, shows efficacy against Clostridium difficile in a mouse infection model (2012), Antimicrob. Agents Chemother., 56, 4103-4111 .
[Witt 2019] Witt, A.; Pozzi, R.; Diesch, S.; Haedicke, O.; Grammel, H. New light on ancient enzymes - in vitro CO2 fixation by pyruvate synthase of Desulfovibrio africanus and Sulfolobus acidocaldarius (2019), FEBS J., 286, 4494-4508 .
[Katsyv 2021] Katsyv, A.; Schoelmerich, M.C.; Basen, M.; Mueller, V. The pyruvate ferredoxin oxidoreductase of the thermophilic acetogen, Thermoanaerobacter kivui (2021), FEBS open bio, 11, 1332-1342 .
[Nisa 2020] Nisa, K.; Ashraf, S.; Siddiqui, M.; Taj, N.; Habib-Ur-Rehma, H.; Bano, A.; Rashid, N. Purification and characterization of a thermostable pyruvate ferredoxin oxidoreductase/pyruvate decarboxylase from Thermococcus kodakaraensis (2020), Pak. J. Zool., 52, 1149-1156 .
[Chen 2018] Chen, P.Y.; Aman, H.; Can, M.; Ragsdale, S.W.; Drennan, C.L. Binding site for coenzyme A revealed in the structure of pyruvate ferredoxin oxidoreductase from Moorella thermoacetica (2018), Proc. Natl. Acad. Sci. USA, 115, 3846-3851 .